MNXR191667: reaction in the MetaNetX namespace

Reaction: nivalenol (MNXM1107728) = 4-acetylnivalenol (MNXM164284)
Not balanced or not checked.
Compounds:
- nivalenol (MNXM1107728; metacycM:CPD-18427), C15H20O7, charge 0, SMILES CC1=C[C@H]2O[C@@H]3[C@H](O)[C@@H](O)[C@@](C)(C34CO4)[C@@]2(CO)[C@H](O)C1=O
- 4-acetylnivalenol (MNXM164284; metacycM:CPD-18426), C17H22O8, charge 0, SMILES CC(=O)O[C@@H]1[C@@H](O)[C@H]2O[C@@H]3C=C(C)C(=O)[C@@H](O)[C@]3(CO)[C@]1(C)C21CO1

The same reaction in each source database:
- ModelSEED rxn45136: 4-acetylnivalenol = nivalenol
